ML 9
Homo sapiens, Comparative Toxicogenomics Database, MeSH C056218

ML 9 results in decreased activity of protein:
- MYLK, MYLK2, ROCK2, RPS6KA5, RPS6KB1 (PMID 12534346)
- ITGB1 (PMID 16723733)

ML 9 affects the activity of protein:
- CSF2 (PMID 8471626)

Interactions in context:
- FADD protein affects the reaction [[ML 9 results in decreased activity of MYLK protein] which results in increased activity of CASP3 protein] (PMID 16723733)
- [ML 9 results in decreased activity of MYLK protein] which results in increased activity of CASP3 protein (PMID 16723733)
